A drug

Properties
- Formula: C30H32Cl3NO
- Exact mass: 527.1549
- Mol weight: 528.93

Efficacy
- Antimalarial

Name of this drug: Lumefantrine (JAN/USP/INN)
KEGG drug D03821

Comment
- Component of Coartem (TN)
- Product (mixture): D02484<JP/US>

Cross-references
- CAS: 82186-77-4
- PubChem: 47205892
- ChEBI: 156095
- LigandBox: D03821
- J-GLOBAL: J759.730D
